# IFNA2+IFNAR1+IFNAR2
Organism: Homo sapiens

Ligands in cell-cell communication lists:
- IFNA10 (Interferon alpha-10): listed by CellPhoneDB (via LIANA), OmniPath ligrecextra
- IFNA14 (Interferon alpha-14): listed by CellPhoneDB (via LIANA), OmniPath ligrecextra
- IFNA16 (Interferon alpha-16): listed by CellPhoneDB (via LIANA), OmniPath ligrecextra
- IFNA17 (Interferon alpha-17): listed by CellPhoneDB (via LIANA), OmniPath ligrecextra
- IFNA2 (Interferon alpha-2): listed by CellPhoneDB (via LIANA), OmniPath ligrecextra
- IFNA21 (Interferon alpha-21): listed by CellPhoneDB (via LIANA), OmniPath ligrecextra
- IFNA4 (Interferon alpha-4): listed by CellPhoneDB (via LIANA), OmniPath ligrecextra
- IFNA5 (Interferon alpha-5): listed by CellPhoneDB (via LIANA), OmniPath ligrecextra
- IFNA6 (Interferon alpha-6): listed by CellPhoneDB (via LIANA), OmniPath ligrecextra
- IFNA7 (Interferon alpha-7): listed by CellPhoneDB (via LIANA), OmniPath ligrecextra
- IFNA8 (Interferon alpha-8): listed by CellPhoneDB (via LIANA), OmniPath ligrecextra
- IFNB1 (Interferon beta): listed by CellPhoneDB (via LIANA), OmniPath ligrecextra
- IFNE (Interferon epsilon): listed by CellPhoneDB (via LIANA), OmniPath ligrecextra
- IFNK (Interferon kappa): listed by CellPhoneDB (via LIANA), OmniPath ligrecextra
- IFNW1 (Interferon omega-1): listed by CellPhoneDB (via LIANA), OmniPath ligrecextra
- IFNA1 (Interferon alpha-1): listed by CellPhoneDB (via LIANA)